EC 3.4.21.104: mannan-binding lectin-associated serine protease-2 (BRENDA) (part 1 of 3)
Reaction: Selective cleavage after Arg223 in complement component C2 (-Ser-Leu-Gly-Arg-/-Lys-Ile-Gln-Ile) and after Arg76 in complement component C4 (-Gly-Leu-Gln-Arg-/-Ala-Leu-Glu-Ile)
Class: Hydrolases > Acting on peptide bonds (peptidases) > Serine endopeptidases
Synonyms: CCP1-CCP2-SP, Mannan-binding lectin associated serine protease-2, mannan-binding lectin-associated serine protease, mannan-binding lectin-associated serine protease 2, mannan-binding lectin-associated serine protease-2, mannose-binding lectin-associated serine protease 2, mannose-binding lectin-associated serine protease-2, mannose-binding lectin-associated-serine protease-2, Map19, MASP, MASP-2, MASP-2A, MASP-2K, MASP2, MBL-associated serine protease, MBL-associated serine protease 2, MBL-associated serine protease-2, MBL-associated-serine protease-2, MBL-MASP, MBL/ficolin-associated serine protease, MBP-associated serine protease, MBP-associated serine protease 2, MBP-associated serine protease-2, S01.229

Protein in Homo sapiens: studied in [Chen 2001, Rossi 2001, Matsushita 2000, Thielens 2001, Cseh 2002, Ambrus 2003, Wong 1999, Thiel 1997, Matsushita 1992, Moller-Kristensen 2003, Presanis 2004, Gal 2007, Moller-Kristensen 2007, Teillet 2007, Unterberger 2007, Wallis 2007, Walsh 2007, Kerr 2008, Ytting 2007, Schafranski 2008, Swierzko 2009, Hamad 2008, Zehnder 2009, Miller 2010, Gulla 2010]; studied in [Skjoedt 2010, Thiel 2009, Brouwer 2009, Kocsis 2010, Duncan 2012, Novovic 2011, Keizer 2015]; KLK6 (Q92876) [Harmat 2004]; MASP2 (O00187) [Verma 2006, Gal 2005, Rossi 2005, Teillet 2005, Sorensen 2005, Lozano 2005, Takahashi 2007, Weiss 2007, Heja 2012, Degn 2013, Parej 2014, Jenny 2015, Yaseen 2017, Drentin 2015, Boldt 2016, Ojurongbe 2015]; Danish adult twins, monozygotic and dizygotic twin pairs [Sorensen 2007]; healthy individuals and schizophrenia patients [Mayilyan 2006]
Reaction and mechanism in Homo sapiens: Selective cleavage after Arg223 in complement component C2 (-Ser-Leu-Gly-Arg-/-Lys-Ile-Gln-Ile) and after Arg76 in complement component C4 (-Gly-Leu-Gln-Arg-/-Ala-Leu-Glu-Ile) (catalytic serine residue is located on the light chain subunit) [Matsushita 1992]; Selective cleavage after Arg223 in complement component C2 (-Ser-Leu-Gly-Arg-/-Lys-Ile-Gln-Ile) and after Arg76 in complement component C4 (-Gly-Leu-Gln-Arg-/-Ala-Leu-Glu-Ile) (structure-function analysis of the catalytic unit, enzyme-substrate interaction is different from enzyme C1 which has the same substrate specificity, MASP-2 shows a subsite flexibility in substrate specificity, catalytic residues are Asp526 and His525, active site structure, overview) [Harmat 2004]
Natural substrates and products in Homo sapiens: smallest functional unit for complement activation consists of mannose-binding protein dimers bound to MASP-2 homodimers [Chen 2001]; Protein + H2O -> ? [Chen 2001, Rossi 2001, Matsushita 2000, Thielens 2001, Cseh 2002, Ambrus 2003, Wong 1999, Thiel 1997]; L-ficolin/P35 competes with mannose-binding protein for Ca2+-dependent binding to MASP-2, complex activates complement [Cseh 2002]; complement C3 is not a natural substrate [Ambrus 2003]; complement component C2 + H2O -> 2 fragments of complement component C2 [Matsushita 1992, Harmat 2004]; complement component C4 + H2O -> 2 fragments of complement C4 [Matsushita 1992, Harmat 2004]; enzyme is Mg2+-dependently associated with the mannose-binding protein, a C-type lectin binding to terminal mannose and N-acetylglucosamine moieties on surfaces of certain pathogens and activating the classical complement pathway, the enzyme is not identical with C1r or C1s [Matsushita 1992]; complement component C2 + H2O -> 2 fragments of complement component C2 (involved in lectin pathway being part of the innate immune system providing a first line of defense against infections by activation of the complement cascade) [Moller-Kristensen 2003]; complement component C4 + H2O -> 2 fragments of complement C4 (involved in lectin pathway being part of the innate immune system providing a first line of defense against infections by activation of the complement cascade) [Moller-Kristensen 2003]; enzyme in serum is complexed with mannan-binding lectin MBL and ficolins [Moller-Kristensen 2003]; complement component C2 + H2O -> 2 fragments of complement component C2 (product: formation of the C3 convertase C4b2a) [Presanis 2004]; complement component C4 + H2O -> 2 fragments of complement C4 (product: formation of the C3 convertase C4b2a) [Presanis 2004]; enzyme is complexed with the mannose-binding protein, a recognition molecule for the complement pathway [Presanis 2004]; complement component C2 + H2O -> ? [Takahashi 2007, Gal 2007, Kerr 2008, Skjoedt 2010]; complement component C4 + H2O -> ? [Takahashi 2007, Gal 2007, Sorensen 2007, Kerr 2008, Skjoedt 2010]; binding of MBL or ficolins to the cell surface carbohydrates of microbes initiates MASP activation, autoactivation of MASP-2 is the first step in the complement cascade, overview [Takahashi 2007]; the enzyme binds to the mannan-binding lectin, the complex activates the lectin pathway of the complement system, MASP-2 is the major protease of the lectin pathway besides MASP-1 and the minor component MASP-3, autoactivation of MASP-2 is the first step in the complement cascade, MASP-3 might be able to downregulate MASP-2 activity, overview [Gal 2007]
Natural substrates and products in Homo sapiens: complement component C4 + H2O -> ? (activation to C4b) [Moller-Kristensen 2007]; the lectin pathway is one of the ways leading to the cleavage of complement factor C3, a central event in the activation of the complement system, mannan-binding lectin, MBL, promotes the activation of C3 through the combined action of MASP-1 and MASP-2 without appreciable involvement of the alternative pathway, protease MASP-1 collaborates with MASP-2 in the generation of C3 convertase, overview [Moller-Kristensen 2007]; the enzyme binds to the mannan-binding lectin, the complex activates the lectin pathway of the complement system, overview [Sorensen 2007, Kerr 2008]; the lectin pathway of complement plays a key role in the immune system by recognising pathogens through patterns of sugar moities displayed on their cell sufaces and neutralizing them in an antibody-independent reaction cascade, MASP-2 binds to the mannan-binding lectin, MBL, the complex activates the lectin pathway of the complement system, interactions analysis, overview [Wallis 2007]; the enzyme binds to the mannan-binding lectin, MBL, the complex activates the lectin pathway of the complement system, overview [Walsh 2007]; the enzyme binds to the mannan-binding lectin, the complex activates the lectin pathway of the complement system, increased activity of MBL-bound MASP-2 and MASP-2-mediated complement activation in schizophrenia, while the levels of MASP-1 and unbound MBL are similar to healthy persons' levels, overview [Mayilyan 2006]; MASP-2 is a central component of the MBL pathway of complement activation, MBL and MASP-2 levels in serum and plasma of healthy individuals are similar and independent of gender and age, while they are increased in colorectal cancer patients, overview [Ytting 2007]; factor XIII + H2O -> factor XIIIa + ? [Gulla 2010]; fibrinogen + H2O -> fibrin + ? [Gulla 2010]; MBL-MASP complexes, bound to mannan-agarose, generate clots when incubated with calcified plasma or purified fibrinogen and factor XIII [Gulla 2010]; prothrombin + H2O -> thrombin + ? [Gulla 2010]; MASP-2 has all the activities required for lectin pathway activation, it can autoactivate and cleave both complement components C4 and C2 [Kocsis 2010]
Substrates and products in Homo sapiens: complement component C2 + H2O -> complement component C2a + complement component C2b [Rossi 2001]; complement component C2 + H2O -> ? [Rossi 2001, Teillet 2007, Weiss 2007]; complement component C3 + H2O -> ? (very weak substrate) [Rossi 2001]; complement component C4 + H2O -> ? [Rossi 2001, Matsushita 2000, Wong 1999, Gal 2005, Teillet 2007, Weiss 2007, Brouwer 2009, Kocsis 2010, Duncan 2012]; complement component C4 + H2O -> complement component C4-alpha + complement component C4-alpha' [Rossi 2001]; N-acetylglycine-L-lysine methyl ester + H2O -> ? [Rossi 2001]; N-carboxybenzoylglycine-L-arginine thiobenzyl ester + H2O -> ? [Rossi 2001]; Nalpha-benzoyl-L-arginine ethyl ester + H2O -> ? [Rossi 2001]; p-tosyl-L-arginine methyl ester + H2O -> ? [Rossi 2001]; complement component C2 + H2O -> ? (activates complement C2) [Matsushita 2000]; complement component C3 + H2O -> ? [Matsushita 2000, Yaseen 2017]; complement component C2 + H2O -> ? (SP domain alone can autoactivate and cleave C2) [Ambrus 2003]; complement component C3i + H2O -> ? [Ambrus 2003]; complement component C4 + H2O -> ? (SP domain is able to cleave C4, but the presence of the CCP2 domain significantly increases the efficiency) [Ambrus 2003]; hardly any detectable activity on complement C3 [Ambrus 2003]; Protein + H2O -> ? (cleaves oligopeptides that contain either Arg or Lys at their P1 positions) [Ambrus 2003]; Ile-Ala-Arg 4-nitroanilide + H2O -> ? [Wong 1999]; Nalpha-carbobenzoxy-L-lysine-4-nitrophenyl ester + H2O -> ? [Wong 1999]; complement component C4 + H2O -> 2 fragments of complement C4 (product: a fragment corresponding to C4b with appearance of the alpha'-chain) [Matsushita 1992]; complement component C2 + H2O -> 2 fragments of complement component C2 [Moller-Kristensen 2003]; complement component C4 + H2O -> 2 fragments of complement C4 [Moller-Kristensen 2003]; 4,4'-dithiopyridine + H2O -> ? [Harmat 2004]; alpha-N-benzyloxycarbonyl-L-lysine thiobenzyl ester + H2O -> ? [Harmat 2004]; complement component C4 + H2O -> 2 fragments of complement C4 (the complement control protein CCP module is essential for cleavage) [Harmat 2004]; complement component C2 + H2O -> 2 fragments of complement component C2 (human substrate) [Presanis 2004]; complement component C4 + H2O -> 2 fragments of complement C4 (human substrate) [Presanis 2004]; substrate specificity, fluorescent amide compounds are poor substrates, overview [Presanis 2004]; Phe-Gly-Arg-7-amido-4-methylcoumarin + H2O -> Phe-Gly-Arg + 7-amino-4-methylcoumarin (recombinant enzyme, low activity) [Presanis 2004]
Substrates and products in Homo sapiens: Phe-Ser-Arg-7-amido-4-methylcoumarin + H2O -> Phe-Ser-Arg + 7-amino-4-methylcoumarin (recombinant enzyme, low activity) [Presanis 2004]; benzyloxycarbonyl-Gly-Arg-S-benzyl + H2O -> ? [Gal 2005]; complement component C2 + H2O -> ? (37°C; product: the complement C3 convertase C4bC2b is generated by cleavage of complement C4 and complement C2) [Rossi 2005]; complement component C4 + H2O -> ? (37°C; product: the complement C3 convertase C4bC2b is generated by cleavage of complement C4 and complement C2) [Rossi 2005]; complement component C2 + H2O -> ? (product: the complement C3 convertase C4bC2b is generated by cleavage of complement C4 and complement C2) [Sorensen 2005]; complement component C4 + H2O -> ? (product: the complement C3 convertase C4bC2b is generated by cleavage of complement C4 and complement C2) [Sorensen 2005]; complement component C4 + H2O -> complement component C4b (37°C) [Lozano 2005]; complement component C2 + H2O -> ? (formation of C3 convertase C4b2a) [Takahashi 2007]; complement component C4 + H2O -> ? (exclusively cleaves complement C4) [Takahashi 2007]; complement component C4 + H2O -> ? (formation of C3 convertase C4b2a) [Takahashi 2007]; substrate specificity, overview, no activity with gelatin, the enzyme performs proteolytic autoactivation, the N-terminal third of MASP-2, i.e. MAp19 or sMAp, comprises the CUB1 and EGF modules of MASP-2 plus an extra C-terminal EQSL tetrapeptide, which is encoded by a separate exon, MAp19 is a product of alternative splicing of the MASP-2 gene and is catalytically inactive [Gal 2007]; complement component C2 + H2O -> complement component C2b + ? [Moller-Kristensen 2007]; complement component C3 + H2O -> complement component C3b + ? [Moller-Kristensen 2007]; MASP-2 acts in complex with mannan-binding lectin, MBL, overview [Moller-Kristensen 2007]; complement component C4 + H2O -> ? (determination of C4b deposition on a mannan surface) [Sorensen 2007]; the enzyme performs proteolytic autoactivation, mannan-binding lectin, MBL, structure and Ca2+-dependent interaction with the enzyme, overview, MAp19 is a product of alternative splicing of the MASP-2 gene and is catalytically inactive, overview [Wallis 2007]; development and evaluation of a fluorochrome-linked immunoassay for quantitative determination of MBL, MASP-2 and C3 convertase activity in serum samples, overview [Walsh 2007]; C1-inhibitor P4-P1 fragment + H2O -> ? [Kerr 2008]; C1-inhibitor P4-P4' fragment + H2O -> ? [Kerr 2008]
Substrates and products in Homo sapiens: complement component C2 P4-P1 fragment + H2O -> ? [Kerr 2008]; complement component C2 P4-P4' fragment + H2O -> ? [Kerr 2008]; complement component C4 P4-P1 fragment + H2O -> ? [Kerr 2008]; complement component C4 P4-P4' fragment + H2O -> ? [Kerr 2008]; substrate specificity of MASP-2, overview [Kerr 2008]; complement component C4 + H2O -> complement component C4b + ? [Thiel 2009]; Abz-GLQRALEI-Lys(Dnp)-NH2 + H2O -> ? [Duncan 2012]; Abz-SLGRKIQI-Lys(Dnp)-NH2 + H2O -> ? [Duncan 2012]; N-tert-butyloxycarbonyl-L-Leu-Gly-L-Arg-7-amido-4-methylcoumarin + H2O -> tert-butyloxycarbonyl-L-Leu-Gly-L-Arg + 7-amino-4-methylcoumarin [Duncan 2012]; N-alpha-benzyloxycarbonyl-L-lysine thiobenzyl ester + H2O -> ? [Keizer 2015]; C4 complement component + H2O -> ? [Drentin 2015]
Metals and ions in Homo sapiens: no induction by Na+ [Harmat 2004]; CaCl2 (5 mM) [Presanis 2004]; NaCl (140 mM) [Presanis 2004]; Ca2+ (enables dimerization) [Sorensen 2005]; Ca2+ (required for dimerization) [Gal 2007]; Ca2+ (Ca2+-dependent dimerization, Ca2+ is bound to the distal end of the CUB1 module of MAp19 and of MASP-2) [Gal 2007]; Ca2+ (required) [Teillet 2007]; Ca2+ (interaction of MASP-2 with mannan-binding lectin is Ca2+-dependent, the Ca2+-binding site is located in the CUB1 module, overview) [Wallis 2007]
Activators (+) in Homo sapiens: mannan-binding lectin (a C-type serum lectin acting as a pattern recognition molecule, associated to MASPs, binding triggers activation of MASPs, overview) [Takahashi 2007]; mannan-binding lectin [Moller-Kristensen 2007, Thiel 2009]; mannose-binding lectin [Weiss 2007, Gulla 2010]; mannan-binding lectin (MBL, binds and activates MASP-2 by increasing the rate of autocatalysis when it binds to an activating surface, interaction of MASP-2 with mannan-binding lectin is Ca2+-dependent, activation mechanism, overview) [Wallis 2007]; ficolin [Gulla 2010]; H-ficolin [Thiel 2009]; L-ficolin [Thiel 2009]; M-ficolin [Thiel 2009]; MASP-2 is activated by the cleavage of the 76-kDa polypeptide chain into a 52-kDa A chain and a 31-kDa B chain [Thiel 2009]
Inhibitors (-) in Homo sapiens: C1 inhibitor (abolishes activity at a 1:1 inhibitor:protease concentration) [Rossi 2001]; no inhibitor: alpha-2-macroglobulin [Rossi 2001]; C1-inhibitor (forms equimolar complexes with the enzyme and inhibits its proteolytic activity) [Matsushita 2000]; alpha-2-Macroglobulin (forms a stable complex with the enzyme, inhibits at a large molar excess, 40fold) [Ambrus 2003]; C1-inhibitor (forms a stable complex with the enzyme, 1-3fold excess completely inactivates) [Ambrus 2003]; C1-inhibitor (linear relationship between inhibition and the molar ratio of inhibitor:enzyme up to about 50% inhibition) [Wong 1999]; PefablocSC (irreversible inhibition) [Wong 1999]; no inhibition by Na+ [Harmat 2004]; alpha-2-Macroglobulin (inhibition of recombinant, not native, enzyme at large molar excess) [Presanis 2004]; anti-thrombin III (recombinant enzyme, inhibition only in presence of heparin) [Presanis 2004]; C1 inhibitor (recombinant enzyme, at pH 7.4, inhibitor from human, the protease-serpin complex in highly unstable at alkaline pH) [Presanis 2004]; no inhibition of recombinant enzyme by thrombin inhibitor Z-D-Phe-Pro-methoxypropylboroglycinepinanediol ester, i.e. boroMpg, and hirudin [Presanis 2004]; complement C1 inhibitor [Gal 2005, Sorensen 2005]; benzyloxycarbonyl-D-Phe-Pro-methoxypropylboroglycinepinanediol ester [Gal 2007]; C1-inhibitor [Gal 2007]; MASP-3 might be able to downregulate MASP-2 activity [Gal 2007]; C1-inhibitor (a serpin, purified human protein, enzyme interaction rates and site specificity of the inhibitor, interaction rates under pseudo-first-order conditions, overview) [Kerr 2008]; hirudin does not inhibit MASP-2 [Gulla 2010]; pefabloc (i.e. 4-(2-aminoethyl)-benzenesulphonyl fluoride) [Gulla 2010]; cyclic sunflower MASP inhibitor-1 [Kocsis 2010]; MASP-2 is not inhibited by SFTI [Kocsis 2010]; sunflower MASP inhibitor-1 (i.e. GICSRSLPPICIPD) [Kocsis 2010]; sunflower MASP inhibitor-2 (i.e. GYCSRSYPPYCIPD) [Kocsis 2010]; L-Glu-Gly-L-Arg-chloromethylketone [Duncan 2012]; Kunitz-type inhibitor tissue factor pathway inhibitor (selective inhibitor of enzyme Masp-2, without affecting MASP-1 or the classical pathway proteases C1s and C1r. Kunitz-2 domain of the inhibitor is required for the inhibition of MASP-2) [Keizer 2015]; Schistocerca gregaria protease inhibitor-2 variant FCTRKLCY (randomization of positions P4, P2, P1, P1', P2', and P4' of the protease binding loop while keeping the structurally indispensable Cys at P3 and P3' leads to monospecific MASP inhibitors. Inhibitor variant FCTRKLCY is specific for isoform MASP-1) [Heja 2012]
Inhibitors (-) in Homo sapiens: Schistocerca gregaria protease inhibitor-2 variant VCTKLWCN (randomization of positions P4, P2, P1, P1', P2', and P4' of the protease binding loop while keeping the structurally indispensable Cys at P3 and P3' leads to monospecific MASP inhibitors. MASP-2 inhibitor variant VCTKLWCN completely blocks the lectin pathway activation) [Heja 2012]
Ki in Homo sapiens: 0.0000088 mM for C1-inhibitor (37°C, pH 7.4) [Ambrus 2003]; first order rate inhibition kinetics [Kerr 2008]; 0.00018 mM for sunflower MASP inhibitor-2 (in 20 mM HEPES, 140 mM NaCl, and 10 mM CaCl2 (pH 7.4), at 37°C) [Kocsis 2010]; 0.00075 mM for cyclic sunflower MASP inhibitor-1 (in 20 mM HEPES, 140 mM NaCl, and 10 mM CaCl2 (pH 7.4), at 37°C) [Kocsis 2010]; 0.00103 mM for sunflower MASP inhibitor-1 (in 20 mM HEPES, 140 mM NaCl, and 10 mM CaCl2 (pH 7.4), at 37°C) [Kocsis 2010]; 0.000006 mM for Schistocerca gregaria protease inhibitor-2 variant VCTKLWCN (pH not specified in the publication, temperature not specified in the publication) [Heja 2012]; 0.058 mM for Schistocerca gregaria protease inhibitor-2 variant FCTRKLCY (pH not specified in the publication, temperature not specified in the publication) [Heja 2012]
KM in Homo sapiens: 2.8 mM for p-tosyl-L-arginine methyl ester (pH 7.4, 30°C) [Rossi 2001]; 4.4 mM for Nalpha-benzoyl-L-arginine ethyl ester (pH 7.4, 30°C) [Rossi 2001]; 6.5 mM for Complement component C2 (pH 7.4, 30°C) [Rossi 2001]; 6.7 mM for N-acetylglycine-L-lysine methyl ester (pH 7.4, 30°C) [Rossi 2001]; 40 mM for N-carboxybenzoylglycine-L-arginine thiobenzyl ester (pH 7.4, 30°C) [Rossi 2001]; 74 mM for Complement component C4 (pH 7.4, 30°C) [Rossi 2001]; 1.6 mM for Complement component C4 (37°C, pH 7.4) [Ambrus 2003]; 4 mM for Complement component C2 (37°C, pH 7.4) [Ambrus 2003]; kinetics [Harmat 2004]; 0.000377 mM for Complement component C4 (mutant MASP-2 CCP1-CCP2-SP R444Q) [Gal 2005]; 0.0016 mM for Complement component C4 (MASP-2 CCP1-CCP2-SP) [Gal 2005]; 0.000085 mM for Complement component C4 (wild-type, 37°C) [Rossi 2005]; 0.000147 mM for Complement component C4 (chimera C1s(MASP-2CCP1/2), 37°C) [Rossi 2005]; 0.0028 mM for Complement component C4 (chimera C1s(MASP-2SP), 37°C) [Rossi 2005]; 0.0052 mM for Complement component C2 (wild-type, 37°C) [Rossi 2005]; 0.0073 mM for Complement component C2 (chimera C1s(MASP-2SP), 37°C) [Rossi 2005]; 0.0092 mM for Complement component C2 (chimera C1s(MASP-2CCP1/2), 37°C) [Rossi 2005]; 0.015 mM for complement component C2 P4-P1 fragment (pH 7.4, 37°C) [Kerr 2008]; 0.0155 mM for complement component C4 P4-P1 fragment (pH 7.4, 37°C) [Kerr 2008]; 0.123 mM for C1-inhibitor P4-P4' fragment (pH 7.4, 37°C) [Kerr 2008]; 0.123 mM for C1-inhibitor P4-P1 fragment (pH 7.4, 37°C) [Kerr 2008]; 0.173 mM for complement component C2 P4-P4' fragment (pH 7.4, 37°C) [Kerr 2008]; 0.271 mM for complement component C4 P4-P4' fragment (pH 7.4, 37°C) [Kerr 2008]; 0.0579 mM for Complement component C4 (catalytic MASP-2 fragment CCP1CCP2SP, in 0.05 M TrisHCl, 0.15 M NaCl, 0.2% (w/v) PEG 8000, 0.02% (w/v) NaN3, pH 7.4 at 37°C) [Duncan 2012]
kcat in Homo sapiens: 2.2 s-1 for Complement component C4 (pH 7.4, 30°C) [Rossi 2001]; 2.4 s-1 for Nalpha-benzoyl-L-arginine ethyl ester (pH 7.4, 30°C) [Rossi 2001]; 4.9 s-1 for Complement component C2 (pH 7.4, 30°C) [Rossi 2001]; 7.1 s-1 for p-tosyl-L-arginine methyl ester (pH 7.4, 30°C) [Rossi 2001]; 12.7 s-1 for N-carboxybenzoylglycine-L-arginine thiobenzyl ester (pH 7.4, 30°C) [Rossi 2001]; 133 s-1 for N-acetylglycine-L-lysine methyl ester (pH 7.4, 30°C) [Rossi 2001]; 0.9 s-1 for Complement component C4 (37°C, pH 7.4) [Ambrus 2003]; 1.9 s-1 for Complement component C2 (37°C, pH 7.4) [Ambrus 2003]; 0.026 s-1 for Complement component C4 (mutant MASP-2 CCP1-CCP2-SP R444Q) [Gal 2005]; 0.9 s-1 for Complement component C4 (MASP-2 CCP1-CCP2-SP) [Gal 2005]; 1.9 s-1 for Complement component C4 (wild-type, 37°C) [Rossi 2005]; 2.9 s-1 for Complement component C4 (chimera C1s(MASP-2SP), 37°C) [Rossi 2005]; 3.2 s-1 for Complement component C4 (chimera C1s(MASP-2CCP1/2), 37°C) [Rossi 2005]; 5.1 s-1 for Complement component C2 (chimera C1s(MASP-2CCP1/2), 37°C) [Rossi 2005]; 5.2 s-1 for Complement component C2 (chimera C1s(MASP-2SP), 37°C) [Rossi 2005]; 5.6 s-1 for Complement component C2 (wild-type, 37°C) [Rossi 2005]; 0.04-1.97 s-1 for complement component C4 P4-P4' fragment (pH 7.4, 37°C) [Kerr 2008]; 0.25 s-1 for C1-inhibitor P4-P1 fragment (pH 7.4, 37°C) [Kerr 2008]; 0.3 s-1 for C1-inhibitor P4-P4' fragment (pH 7.4, 37°C) [Kerr 2008]; 3.7 s-1 for complement component C2 P4-P1 fragment (pH 7.4, 37°C) [Kerr 2008]; 4.54 s-1 for complement component C4 P4-P1 fragment (pH 7.4, 37°C) [Kerr 2008]; 9.35 s-1 for complement component C4 P4-P4' fragment (pH 7.4, 37°C) [Kerr 2008]; 31.86 s-1 for complement component C2 P4-P1 fragment (pH 7.4, 37°C) [Kerr 2008]; 35.32 s-1 for C1-inhibitor P4-P4' fragment (pH 7.4, 37°C) [Kerr 2008]; 99.58 s-1 for complement component C2 P4-P4' fragment (pH 7.4, 37°C) [Kerr 2008]; 1.27 s-1 for Abz-GLQRALEI-Lys(Dnp)-NH2 (catalytic MASP-2 fragment CCP1CCP2SP, in 0.05 M TrisHCl, 0.15 M NaCl, 0.2% (w/v) PEG 8000, 0.02% (w/v) NaN3, pH 7.4 at 37°C) [Duncan 2012]; 1.92 s-1 for Abz-SLGRKIQI-Lys(Dnp)-NH2 (catalytic MASP-2 fragemt CCP1CCP2SP, in 0.05 M TrisHCl, 0.15 M NaCl, 0.2% (w/v) PEG 8000, 0.02% (w/v) NaN3, pH 7.4 at 37°C) [Duncan 2012]

References:
[Chen 2001] Chen, C.B.; Wallis, R. Stoichiometry of complexes between mannose-binding protein and its associated serine proteases. Defining functional units for complement activation (2001), J. Biol. Chem., 276, 25894-25902.
[Rossi 2001] Rossi, V.; Cseh, S.; Bally, I.; Thielens, N.M.; Jensenius, J.C.; Arlaud, G.J. Substrate specificities of recombinant mannan-binding lectin-associated serine proteases-1 and -2 (2001), J. Biol. Chem., 276, 40880-40887.
[Matsushita 2000] Matsushita, M.; Thiel, S.; Jensenius, J.C.; Terai, I.; Fujita, T. Proteolytic activities of two types of mannose-binding lectin-associated serine protease (2000), J. Immunol., 165, 2637-2642.
[Thielens 2001] Thielens, N.M.; Cseh, S.; Thiel, S.; Vorup-Jensen, T.; Rossi, V.; Jensenius, J.C.; Arlaud, G.J. Interaction properties of human mannan-binding lectin (MBL)-associated serine proteases-1 and -2, MBL-associated protein 19, and MBL (2001), J. Immunol., 166, 5068-5077.
[Cseh 2002] Cseh, S.; Vera, L.; Matsushita, M.; Fujita, T.; Arlaud, G.J.; Thielens, N.M. Characterization of the interaction between L-ficolin/p35 and mannan-binding lectin-associated serine proteases-1 and -2 (2002), J. Immunol., 169, 5735-5743.
[Ambrus 2003] Ambrus, G.; Gal, P.; Kojima, M.; Szilagyi, K.; Balczer, J.; Antal, J.; Graf, L.; Laich, A.; Moffatt, B.E.; Schwaeble, W.; Sim, R.B.; Zavodszky, P. Natural substrates and inhibitors of mannan-binding lectin-associated serine protease-1 and -2: a study on recombinant catalytic fragments (2003), J. Immunol., 170, 1374-1382.
[Wong 1999] Wong, N.K.H.; Kojima, M.; Dobo, J.; Ambrus, G.; Sim, R.B. Activities of the MBL-associated serine proteases (MASPs) and their regulation by natural inhibitors (1999), Mol. Immunol., 36, 853-861.
[Thiel 1997] Thiel, S.; Vorup-Jensen, T.; Stover, C.M.; Schwaeble, W.; Laursen, S.B.; Poulsen, K.; Willis, A.C.; Eggleton, P.; Hansen, S.; Holmskov, U.; Reid, K.B.; Jensenius, J.C. A second serine protease associated with mannan-binding lectin that activates complement (1997), Nature, 386, 506-510.
[Matsushita 1992] Matsushita, M.; Fujita, T. Activation of the classical complement pathway by mannose-binding protein in association with a novel C1s-lik serine protease (1992), J. Exp. Med., 176, 1497-1502.
[Moller-Kristensen 2003] Moller-Kristensen, M.; Jensenius, J.C.; Jensen, L.; Thielens, N.; Rossi, V.; Arlaud, G.; Thiel, S. Levels of mannan-binding lectin-associated serine protease-2 in healthy individuals (2003), J. Immunol. Methods, 282, 159-167.
[Harmat 2004] Harmat, V.; Gal, P.; Kardos, J.; Szilagyi, K.; Ambrus, G.; Vegh, B.; Naray-Szabo, G.; Zavodszky, P. The structure of MBL-associated serine protease-2 reveals that identical substrate specificities of C1s and MASP-2 are realized through different sets of enzyme-substrate interactions (2004), J. Mol. Biol., 342, 1533-1546.
[Presanis 2004] Presanis, J.S.; Hajela, K.; Ambrus, G.; Gal, P.; Sim, R.B. Differential substrate and inhibitor profiles for human MASP-1 and MASP-2 (2004), Mol. Immunol., 40, 921-929.
[Verma 2006] Verma, A.; Matta, A.; Shukla, N.K.; Deo, S.V.; Gupta, S.D.; Ralhan, R. Clinical significance of mannose-binding lectin-associated serine protease-2 expression in esophageal squamous cell carcinoma (2006), Int. J. Cancer, 118, 2930-2935.
[Gal 2005] Gal, P.; Harmat, V.; Kocsis, A.; Bian, T.; Barna, L.; Ambrus, G.; Vegh, B.; Balczer, J.; Sim, R.B.; Naray-Szabo, G.; Zavodszky, P. A true autoactivating enzyme. Structural insight into mannose-binding lectin-associated serine protease-2 activations (2005), J. Biol. Chem., 280, 33435-33444.
[Rossi 2005] Rossi, V.; Teillet, F.; Thielens, N.M.; Bally, I.; Arlaud, G.J. Functional characterization of complement proteases C1s/mannan-binding lectin-associated serine protease-2 (MASP-2) chimeras reveals the higher C4 recognition efficacy of the MASP-2 complement control protein modules (2005), J. Biol. Chem., 280, 41811-41818.
[Teillet 2005] Teillet, F.; Dublet, B.; Andrieu, J.P.; Gaboriaud, C.; Arlaud, G.J.; Thielens, N.M. The Two Major Oligomeric Forms of Human Mannan-Binding Lectin: Chemical Characterization, Carbohydrate-Binding Properties, and Interaction with MBL-Associated Serine Proteases (2005), J. Immunol., 174, 2870-2877.
[Sorensen 2005] Sorensen, R.; Thiel, S.; Jensenius, J.C. Mannan-binding-lectin-associated serine proteases, characteristics and disease associations (2005), Semin. Immunopathol., 27, 299-319.
[Lozano 2005] Lozano, F.; Suarez, B.; Munoz, A.; Jensenius, J.C.; Mensa, J.; Vives, J.; Horcajada, J.P. Novel MASP2 variants detected among North African and Sub-Saharan individuals (2005), Tissue Antigens, 66, 131-135.
[Takahashi 2007] Takahashi, M.; Mori, S.; Shigeta, S.; Fujita, T. Role of MBL-associated serine protease (MASP) on activation of the lectin complement pathway (2007), Adv. Exp. Med. Biol., 598, 93-104.
[Gal 2007] Gal, P.; Barna, L.; Kocsis, A.; Zavodszky, P. Serine proteases of the classical and lectin pathways: similarities and differences (2007), Immunobiology, 212, 267-277.
[Moller-Kristensen 2007] Moller-Kristensen, M.; Thiel, S.; Sjoeholm, A.; Matsushita, M.; Jensenius, J.C. Cooperation between MASP-1 and MASP-2 in the generation of C3 convertase through the MBL pathway (2007), Int. Immunol., 19, 141-149.
[Teillet 2007] Teillet, F.; Lacroix, M.; Thiel, S.; Weilguny, D.; Agger, T.; Arlaud, G.J.; Thielens, N.M. Identification of the site of human mannan-binding lectin involved in the interaction with its partner serine proteases: the essential role of Lys55 (2007), J. Immunol., 178, 5710-5716.
[Weiss 2007] Weiss, G.; Madsen, H.O.; Garred, P. A novel mannose-binding lectin-associated serine protease 1/3 gene variant (2007), Scand. J. Immunol., 65, 430-434.
[Unterberger 2007] Unterberger, C.; Hanson, S.; Klingenhoff, A.; Oesterle, D.; Frankenberger, M.; Endo, Y.; Matsushita, M.; Fujita, T.; Schwaeble, W.; Weiss, E.H.; Ziegler-Heitbrock, L.; Stover, C. Stat3 is involved in control of gene expression (2007), Biochem. Biophys. Res. Commun., 364, 1022-1025.
[Sorensen 2007] Sorensen, G.L.; Petersen, I.; Thiel, S.; Fenger, M.; Christensen, K.; Kyvik, K.O.; S?rensen, T.I.; Holmskov, U.; Jensenius, J.C. Genetic influences on mannan-binding lectin (MBL) and mannan-binding lectin associated serine protease-2 (MASP-2) activity (2007), Genet. Epidemiol., 31, 31-41.
[Wallis 2007] Wallis, R. Interactions between mannose-binding lectin and MASPs during complement activation by the lectin pathway (2007), Immunobiology, 212, 289-299.
[Walsh 2007] Walsh, M.C.; Shaffer, L.A.; Guikema, B.J.; Body, S.C.; Shernan, S.K.; Fox, A.A.; Collard, C.D.; Fung, M.; Taylor, R.P.; Stahl, G.L. Fluorochrome-linked immunoassay for functional analysis of the mannose binding lectin complement pathway to the level of C3 cleavage (2007), J. Immunol. Methods, 323, 147-159.
[Kerr 2008] Kerr, F.K.; Thomas, A.R.; Wijeyewickrema, L.C.; Whisstock, J.C.; Boyd, S.E.; Kaiserman, D.; Matthews, A.Y.; Bird, P.I.; Thielens, N.M.; Rossi, V.; Pike, R.N. Elucidation of the substrate specificity of the MASP-2 protease of the lectin complement pathway and identification of the enzyme as a major physiological target of the serpin, C1-inhibitor (2008), Mol. Immunol., 45, 670-677.
[Mayilyan 2006] Mayilyan, K.R.; Arnold, J.N.; Presanis, J.S.; Soghoyan, A.F.; Sim, R.B. Increased complement classical and mannan-binding lectin pathway activities in schizophrenia (2006), Neurosci. Lett., 404, 336-341.
[Ytting 2007] Ytting, H.; Christensen, I.J.; Thiel, S.; Jensenius, J.C.; Svendsen, M.N.; Nielsen, L.; Lottenburger, T.; Nielsen, H.J. Biological variation in circulating levels of mannan-binding lectin (MBL) and MBL-associated serine protease-2 and the influence of age, gender and physical exercise (2007), Scand. J. Immunol., 66, 458-464.
[Schafranski 2008] Schafranski, M.D.; Pereira Ferrari, L.; Scherner, D.; Torres, R.; de Messias-Reason, I.J. Functional MASP2 gene polymorphism in patients with history of rheumatic fever (2008), Hum. Immunol., 69, 41-44.
[Swierzko 2009] Swierzko, A.S.; Cedzynski, M.; Domzalska-Popadiuk, I.; Macdonald, S.L.; Borkowska-Klos, M.; Atkinson, A.P.; Szala, A.; Jopek, A.; Jensenius, J.C.; Kawakami, M.; Szczapa, J.; Matsushita, M.; Szemraj, J.; Turner, M.L.; Kilpatrick, D.C. Mannan-binding lectin-associated serine protease-2 (MASP-2) in a large cohort of neonates and its clinical associations (2009), Mol. Immunol., 46, 1696-1701.
[Hamad 2008] Hamad, I.; Hunter, A.C.; Szebeni, J.; Moghimi, S.M. Poly(ethylene glycol)s generate complement activation products in human serum through increased alternative pathway turnover and a MASP-2-dependent process (2008), Mol. Immunol., 46, 225-232.
[Zehnder 2009] Zehnder, A.; Fisch, U.; Hirt, A.; Niggli, F.K.; Simon, A.; Ozsahin, H.; Schlapbach, L.J.; Ammann, R.A. Prognosis in pediatric hematologic malignancies is associated with serum concentration of mannose-binding lectin-associated serine protease-2 (MASP-2) (2009), Pediatr. Blood Cancer, 53, 53-57.
[Miller 2010] Miller, C.; Wilgenbusch, S.; Michaels, M.; Chi, D.S.; Youngberg, G.; Krishnaswamy, G. Molecular defects in the mannose binding lectin pathway in dermatological disease: Case report and literature review (2010), Clin. Mol. Allergy, 8, 6-6.
[Gulla 2010] Gulla, K.C.; Gupta, K.; Krarup, A.; Gal, P.; Schwaeble, W.J.; Sim, R.B.; OConnor, C.D.; Hajela, K. Activation of mannan-binding lectin-associated serine proteases leads to generation of a fibrin clot (2010), Immunology, 129, 482-495.
[Skjoedt 2010] Skjoedt, M.O.; Hummelshoj, T.; Palarasah, Y.; Honore, C.; Koch, C.; Skjodt, K.; Garred, P. A novel mannose-binding lectin/ficolin-associated protein is highly expressed in heart and skeletal muscle tissues and inhibits complement activation (2010), J. Biol. Chem., 285, 8234-8243.
[Thiel 2009] Thiel, S.; Kolev, M.; Degn, S.; Steffensen, R.; Hansen, A.G.; Ruseva, M.; Jensenius, J.C. Polymorphisms in mannan-binding lectin (MBL)-associated serine protease 2 affect stability, binding to MBL, and enzymatic activity (2009), J. Immunol., 182, 2939-2947.
[Brouwer 2009] Brouwer, N.; Frakking, F.N.; van de Wetering, M.D.; van Houdt, M.; Hart, M.; Budde, I.K.; Strengers, P.F.; Laursen, I.; Houen, G.; Roos, D.; Jensenius, J.C.; Caron, H.N.; Dolman, K.M.; Kuijpers, T.W. Mannose-binding lectin (MBL) substitution: recovery of opsonic function in vivo lags behind MBL serum levels (2009), J. Immunol., 183, 3496-3504.
[Kocsis 2010] Kocsis, A.; Kekesi, K.A.; Szasz, R.; Vegh, B.M.; Balczer, J.; Dobo, J.; Zavodszky, P.; Gal, P.; Pal, G. Selective inhibition of the lectin pathway of complement with phage display selected peptides against mannose-binding lectin-associated serine protease (MASP)-1 and -2: significant contribution of MASP-1 to lectin pathway activation (2010), J. Immunol., 185, 4169-4178.
[Duncan 2012] Duncan, R.C.; Bergstroem, F.; Coetzer, T.H.; Blom, A.M.; Wijeyewickrema, L.C.; Pike, R.N. Multiple domains of MASP-2, an initiating complement protease, are required for interaction with its substrate C4 (2012), Mol. Immunol., 49, 593-600.
[Novovic 2011] Novovic, S.; Andersen, A.M.; Ersb?ll, A.K.; Jorgensen, L.N.; Nielsen, H.J.; Jensenius, J.C.; Hansen, M.B. Mannan-binding lectin and mannan-binding lectin-associated serine protease 2 in acute pancreatitis (2011), Pancreas, 40, 1097-1102.
[Keizer 2015] Keizer, M.P.; Pouw, R.B.; Kamp, A.M.; Patiwael, S.; Marsman, G.; Hart, M.H.; Zeerleder, S.; Kuijpers, T.W.; Wouters, D. TFPI inhibits lectin pathway of complement activation by direct interaction with MASP-2 (2015), Eur. J. Immunol., 45, 544-550.
[Heja 2012] Heja, D.; Harmat, V.; Fodor, K.; Wilmanns, M.; Dobo, J.; Kekesi, K.A.; Zavodszky, P.; Gal, P.; Pal, G. Monospecific inhibitors show that both mannan-binding lectin-associated serine protease-1 (MASP-1) and -2 are essential for lectin pathway activation and reveal structural plasticity of MASP-2 (2012), J. Biol. Chem., 287, 20290-20300.
[Degn 2013] Degn, S.E.; Jensen, L.; Olszowski, T.; Jensenius, J.C.; Thiel, S. Co-complexes of MASP-1 and MASP-2 associated with the soluble pattern-recognition molecules drive lectin pathway activation in a manner inhibitable by MAp44 (2013), J. Immunol., 191, 1334-1345.
[Parej 2014] Parej, K.; Hermann, A.; Donath, N.; Zavodszky, P.; Gal, P.; Dobo, J. Dissociation and re-association studies on the interaction domains of mannan-binding lectin (MBL)-associated serine proteases, MASP-1 and MASP-2, provide evidence for heterodimer formation (2014), Mol. Immunol., 59, 1-9.
[Jenny 2015] Jenny, L.; Ajjan, R.; King, R.; Thiel, S.; Schroeder, V. Plasma levels of mannan-binding lectin-associated serine proteases MASP-1 and MASP-2 are elevated in type 1 diabetes and correlate with glycaemic control (2015), Clin. Exp. Immunol., 180, 227-232 .
[Yaseen 2017] Yaseen, S.; Demopulos, G.; Dudler, T.; Yabuki, M.; Wood, C.L.; Cummings, W.J.; Tjoelker, L.W.; Fujita, T.; Sacks, S.; Garred, P.; Andrew, P.; Sim, R.B.; Lachmann, P.J.; Wallis, R.; Lynch, N.; Schwaeble, W.J. Lectin pathway effector enzyme mannan-binding lectin-associated serine protease-2 can activate native complement C3 in absence of C4 and/or C2 (2017), FASEB J., 31, 2210-2219 .
[Drentin 2015] Drentin, N.; Conroy, P.; Gunzburg, M.J.; Pike, R.N.; Wijeyewickrema, L.C. Investigation of the mechanism of interaction between Mannose-binding lectin-associated serine protease-2 and complement C4 (2015), Mol. Immunol., 67, 287-293 .
[Boldt 2016] Boldt, A.B.; Beltrame, M.H.; Catarino, S.J.; Meissner, C.G.; Tizzot, R.; Messias-Reason, I.J. A dual role for Mannan-binding lectin-associated serine protease 2 (MASP-2) in HIV infection (2016), Mol. Immunol., 78, 48-56 .
[Ojurongbe 2015] Ojurongbe, O.; Antony, J.S.; Van Tong, H.; Meyer, C.G.; Akindele, A.A.; Sina-Agbaje, O.R.; Kremsner, P.G.; Velavan, T.P. Low MBL-associated serine protease 2 (MASP-2) levels correlate with urogenital schistosomiasis in Nigerian children (2015), Trop. Med. Int. Health, 20, 1311-1319 .